One subsystem of iEC1364_W, a genome-scale metabolic model of Escherichia coli W: 1 reaction and 1 gene.
The model file names no subsystems; reactions are grouped by the subsystem or pathway that their identifiers have in BiGG, VMH, KEGG or MetaCyc, so a group may be only a fragment of its pathway.

reaction | equation | compartment | EC | gene rule | PMID
Selenophosphate synthase | ATP + H2O + Selenide -> AMP + Phosphate + Selenophosphate | cytosol | 2.7.9.3 | selD | -

Subsystem: Selenoamino acid metabolism